Pathway: terpenoid biosynthesis
Organism: Neocamarosporium betae (Beet black rot fungus) (Pleospora betae)

Class: Secondary metabolite biosynthesis

Member: Sesterterpene synthase btcA, gene btcA, UniProt A0A2Z6FZ31, EC 4.2.3.-, 2.5.1.29, 2.5.1.81
  isopentenyl diphosphate + (2E,6E)-farnesyl diphosphate => (2E,6E,10E)-geranylgeranyl diphosphate + diphosphate [RHEA:17653] PMID:29185768
  isopentenyl diphosphate + (2E,6E,10E)-geranylgeranyl diphosphate => (2E,6E,10E,14E)-geranylfarnesyl diphosphate + diphosphate [RHEA:25694] PMID:29185768
  Cofactors: Mg(2+)
  Evidence for the pathway: experimental (PMID:29185768)
Member: Cytochrome P450 monooxygenase btcB, gene btcB, UniProt A0A2Z6FZ19, EC 1.-.-.-
  Cofactors: heme
  Location: Membrane; Single-pass membrane protein
  Function: Cytochrome P450 monooxygenase; part of the gene cluster that mediates the biosynthesis of betaestacins (PubMed:29185768, Ref.2). The bifunctional terpene synthase btcA converts isopentenyl diphosphate (IPP) and dimethylallyl diphosphate (DMAPP) into the sesterterpene betaestacin I (PubMed:29185768, Ref.2). The C-terminal prenyltransferase (PT) domain of btcA catalyzes formation of GFPP, whereas the N-terminal terpene cyclase (TC) domain catalyzes the cyclization of GFPP into betaestacin I (PubMed:29185768, Ref.2). The cytochrome P450 monooxygenase btcB is then responsible for the six-step oxidation of betaestacin I to yield betaestacin II (Ref.2). The roles of the cytochrome P450 monooxygenase btcC and the alpha-ketoglutarate-dependent dioxygenase btcD have not been identified yet (Probable).
  Evidence for the pathway: experimental
Member: Cytochrome P450 monooxygenase btcC, gene btcC, UniProt A0A2Z6FZ20, EC 1.-.-.-
  Cofactors: heme
  Location: Membrane; Single-pass membrane protein
  Function: Cytochrome P450 monooxygenase; part of the gene cluster that mediates the biosynthesis of betaestacins (PubMed:29185768, Ref.2). The bifunctional terpene synthase btcA converts isopentenyl diphosphate (IPP) and dimethylallyl diphosphate (DMAPP) into the sesterterpene betaestacin I (PubMed:29185768, Ref.2). The C-terminal prenyltransferase (PT) domain of btcA catalyzes formation of GFPP, whereas the N-terminal terpene cyclase (TC) domain catalyzes the cyclization of GFPP into betaestacin I (PubMed:29185768, Ref.2). The cytochrome P450 monooxygenase btcB is then responsible for the six-step oxidation of betaestacin I to yield betaestacin II (Ref.2). The roles of the cytochrome P450 monooxygenase btcC and the alpha-ketoglutarate-dependent dioxygenase btcD have not been identified yet (Probable).
  Evidence for the pathway: curator inference
Member: Alpha-ketoglutarate-dependent dioxygenase btcD, gene btcD, UniProt A0A2Z6FZX4, EC 1.14.11.-
  Cofactors: Fe(2+)
  Function: Alpha-ketoglutarate-dependent dioxygenase; part of the gene cluster that mediates the biosynthesis of betaestacins (PubMed:29185768, Ref.2). The bifunctional terpene synthase btcA converts isopentenyl diphosphate (IPP) and dimethylallyl diphosphate (DMAPP) into the sesterterpene betaestacin I (PubMed:29185768, Ref.2). The C-terminal prenyltransferase (PT) domain of btcA catalyzes formation of GFPP, whereas the N-terminal terpene cyclase (TC) domain catalyzes the cyclization of GFPP into betaestacin I (PubMed:29185768, Ref.2). The cytochrome P450 monooxygenase btcB is then responsible for the six-step oxidation of betaestacin I to yield betaestacin II (Ref.2). The roles of the cytochrome P450 monooxygenase btcC and the alpha-ketoglutarate-dependent dioxygenase btcD have not been identified yet (Probable).
  Evidence for the pathway: curator inference
